Reaction: Protein-Ox-Disulfides = Protein-Red-Disulfides
Not balanced or not checked.

The same reaction in each source database:
- ModelSEED: Protein-Red-Disulfides = 2 H+ + Protein-Ox-Disulfides

Names: DSBBPROT-RXN.c; DSBBPROT-RXN.p; DISULFOXRED-RXN.d; DISULFOXRED-RXN.e; DISULFOXRED-RXN.n; DISULFOXRED-RXN.w

Source identifiers: ModelSEED rxn19573, ModelSEED rxn19574, ModelSEED rxn38083, ModelSEED rxn38084, ModelSEED rxn38085, ModelSEED rxn38086
MetaNetX MNXR175409
